superpathway of cytosolic glycolysis (plants), pyruvate dehydrogenase and TCA cycle (part 1 of 3)

Organisms with evidence: Arabidopsis thaliana, Brassica napus, Brassica nigra, Brassica rapa, Cucumis sativus, Hevea brasiliensis, Musa acuminata, Nicotiana tabacum, Oryza sativa, Pisum sativum, Ricinus communis, Secale cereale, Solanum tuberosum, Spinacia oleracea, Triticum aestivum, Vigna radiata, Zea mays
Source: PlantCyc 17.0

Reaction steps (part 1 of 3):
[glycolysis IV]
1. ATP + β-D-fructofuranose 6-phosphate => H+ + ADP + β-D-fructofuranose 1,6-bisphosphate (EC 2.7.1.11; 6PFRUCTPHOS-RXN)
   enzyme: 6-phosphofructokinase [Arabidopsis thaliana], encoded by AT4G32840, AT5G56630, AT5G61580, AT4G26270, AT4G29220
   enzyme: 6-phosphofructokinase [Musa acuminata], gene not recorded; inhibited by 3-phospho-D-glyceroyl phosphate, 2-phosphoglycolate, phosphoenolpyruvate, ADP; evidence: PMID 12721855. Note: Two enzymes with ATP-dependent fructose 6-phosphate 1-phosphotransferase activity (PFK) resolved into distinct peaks by FPLC were isolated from clarified extracts of Musa acuminata fruits (which had been treated with ethene and allowed to ripen for five days at 25°C). The second peak named PFK II (this enzyme) was purified 344-fold to a final specific activity of 5.5 units.mg^-1. Both isoforms (PFK I and PFK II) were unstable and could not be purified beyond gel filtration FPLC. However, since the unpure preparations were devoid of contaminating activities (listed in ), the preparations were considered suitable for further kinetic characterization. No activity was detected when β-D-fructofuranose 6-phosphate was replaced by β-D-glucose 6-phosphate, β-D-glucopyranose 1-phosphate or β-D-fructofuranose 1-phosphate. Positive cooperativity was demonstrated for β-D-fructofuranose 6-phosphate, whereas ATP binding followed Michaelis-Menten kinetics. Alternative nucleoside triphosphates can be used in place of ATP (although it is the preferred form), but, when ADP, UDP or PPi were used, no activity was detected.
   enzyme: 6-phosphofructokinase [Ricinus communis], gene not recorded; inhibited by 2-phospho-D-glycerate, ATP, 3-phospho-D-glycerate, phosphoenolpyruvate, 2-phosphoglycolate; evidence: PMID 16667239. Note: An enzyme with ATP:fructose 6-phosphate 1-phosphotransferase (PFK) was isolated from the leaf chloroplasts of Ricinus communis. The enzyme was shown to be more stable than its cytosolic counterpart (see cytosolic 6-phosphofructokinase; this is in contrast to what had been observed for cucumber PFKs, where the cytosolic isoform was the more stable ). 99% of the contaminating hexose phosphate isomerase activity in the preparation was removed by AMP-agarose chromatography. The enzyme exhibits hyperbolic ATP saturation kinetics at both pH 8.0 and 7.0. At pH 8.0, the enzyme is inhibited by ATP at concentrations above 5 mM, whereas, at pH 7.2, it is strongly inhibited by ATP concentrations above 0.5 mM. High concentrations of β-D-fructofuranose 6-phosphate relieve the ATP inhibition. Inhibition studies suggest that this enzyme is inactive during starch buildup and is activated during starch degradation.
   enzyme: 6-phosphofructokinase [Ricinus communis], gene not recorded; activated by citrate (allosteric), β-D-fructofuranose 6-phosphate (allosteric); inhibited by phosphoenolpyruvate, sodium sulfate, ADP (uncompetitive), ADP (competitive), 2-phospho-D-glycerate, 3-phospho-D-glycerate, ATP; located in leucoplast; evidence: PMID 16667239, 6448583, 6448584. Note: An enzyme with ATP:fructose 6-phosphate 1-phosphotransferase (PFK) was isolated from crude endosperm extracts of Ricinus communis [PMID 6448583, 16667239]. The enzyme has a pH optimum from 7.6 to 8.0.
   enzyme: 6-phosphofructokinase [Musa acuminata], gene not recorded; activated by phosphate; inhibited by 3-phospho-D-glyceroyl phosphate, 2-phosphoglycolate, ADP, 2-phospho-D-glycerate, phosphoenolpyruvate; located in plastid; evidence: PMID 12721855. Note: Two enzymes with ATP-dependent fructose 6-phosphate 1-phosphotransferase activity (PFK) resolved into distinct peaks by FPLC were isolated from clarified extracts of Musa acuminata fruits (which had been treated with ethene and allowed to ripen for five days at 25°C). The first peak named PFK I (this enzyme) was purified 375-fold to a final specific activity of 6.0 units.mg^-1. Both isoforms (PFK I and PFK II) were unstable and could not be purified beyond gel filtration FPLC. However, since the unpure preparations were devoid of contaminating activities (listed in ), the preparations were considered suitable for further kinetic characterization. No activity was detected when β-D-fructofuranose 6-phosphate was replaced by β-D-glucose 6-phosphate, β-D-glucopyranose 1-phosphate or β-D-fructofuranose 1-phosphate. Positive cooperativity was demonstrated for β-D-fructofuranose 6-phosphate, whereas ATP binding followed Michaelis-Menten kinetics. Alternative nucleoside triphosphates can be used in place of ATP, but, when ADP, UDP or PPi were used, no activity was detected. This peak is thought to correspond to the plastidic form of the enzyme.
   enzyme: 6-phosphofructokinase [Ricinus communis], gene not recorded; inhibited by ATP; evidence: PMID 6448583, 6448584, 16667239. Note: A cytoplasmic enzyme with ATP:fructose 6-phosphate 1-phosphotransferase (PFK) was isolated from crude endosperm extracts of Ricinus communis [PMID 6448583, 16667239]. The enzyme has a broad pH optimum from 6.7 to 8.3.
   enzyme: 6-phosphofructokinase [Ricinus communis], gene not recorded; inhibited by ATP; evidence: PMID 16667239. Note: A cytoplasmic enzyme with ATP:fructose 6-phosphate 1-phosphotransferase (PFK) was isolated from the leaf of Ricinus communis. The enzyme was shown to be less stable than its chloroplastic counterpart (see chloroplastic 6-phosphofructokinase|; this is in contrast to what had been observed for cucumber PFKs, where the cytosolic isoform was the more stable ). The enzyme exhibits hyperbolic ATP saturation and hyperbolic β-D-fructofuranose 6-phosphate saturation kinetics at both pH 7.0 and pH 8.0, and its kinetics are similar at both pH values. The enzyme is extremely unstable and loses 70% of its activity when stored at 4°C for 20 h. The enzyme is most stable when in presence of 5 mM MgCl2 and 20% (v/v) ethylene glycol.
2. β-D-fructofuranose 6-phosphate + pyrophosphate <=> H+ + phosphate + β-D-fructofuranose 1,6-bisphosphate (EC 2.7.1.90; 2.7.1.90-RXN)
   enzyme: 6-phosphofructokinase [Musa acuminata], gene not recorded; activated by β-D-fructose 2,6-bisphosphate (allosteric); inhibited by phosphate, phosphoenolpyruvate; evidence: PMID 12721855. Note: An enzyme with pyrophosphate-dependent fructose 6-phosphate 1-phosphotransferase activity (PFP) was isolated from clarified extracts of Musa acuminata fruits (which had been treated with ethene and allowed to ripen for five days at 25°C). The enzyme was shown by cross immunoreaction with anti-(potato tuber PFP) IgGs to be a heterooctomeric complex composed of four α- and four β-subunits. The enzyme was shown to have a broad pH optimum centered around 7.1. The enzyme functions in both forward (glycolytic) and reverse (gluconeogenic) directions, in the presence or absence of 5 μM β-D-fructose 2,6-bisphosphate. Hyperbolic substrate saturation kinetics are uniformly observed, except in the absence of β-D-fructose 2,6-bisphosphate when cooperative binding of β-D-fructofuranose 1,6-bisphosphate. Pi inhibits the forward and reverse reactions.
   enzyme: 6-phosphofructokinase [Brassica nigra], gene not recorded; activated by β-D-fructose 2,6-bisphosphate; evidence: PMID 1328248. Note: The alpha subunit acts as a regulatory protein. It is regulated by fructose-2,6-bisphosphate. The beta subunit contributes to the catalytic activity of the enzyme complex.
3. β-D-fructofuranose 1,6-bisphosphate <=> glycerone phosphate + D-glyceraldehyde 3-phosphate (EC 4.1.2.13; F16ALDOLASE-RXN)
   enzyme: fructose-1,6-bisphosphate aldolase [Zea mays], gene not recorded (protein chloroplastic fructose-bisphosphate aldolase); evidence: PMID 16664617. Note: A chloroplastic enzyme with fructose-1,6-bisphosphate aldolase activity was isolated from the leaves of well developed corn (Zea mays L. Inrafrueh) plants. This enzyme was separated from its cytosolic homolog isolated simultaneously (see cytosolic fructose-bisphosphate aldolase). In addition to fructose-1,6-bisphosphate, the enzyme was shown to catalyze the aldol cleavage of fructose-1-phosphate. The chrloroplastic enzyme represented 95.5% of the total leaf aldolase activity. Additionally, this chloroplast aldolase was shown to have a Km (F1,6P) value 5 times higher than that of the cytosol aldolase. However, the Km (F1P) values for either enzymes are relatively similar.
   enzyme: fructose-1,6-bisphosphate aldolase [Pisum sativum], gene not recorded (protein cytosolic fructose-bisphosphate aldolase); evidence: PMID 16664617. Note: A cytosolic enzyme with fructose-1,6-bisphosphate aldolase activity was isolated from the shoots of well developed pea (Pisum sativum) plants. This enzyme was separated from its plastidic homolog isolated simultaneously (see chloroplastic fructose-bisphosphate aldolase). In addition to β-D-fructofuranose 1,6-bisphosphate, the enzyme was shown to catalyze the aldol cleavage of β-D-fructofuranose 1-phosphate. The cytosolic enzyme represented 9% of the total leaf aldolase activity. Additionally, this cytosol aldolase was shown to have a Km (F1,6P) value 5 times smaller than that of the chloroplast aldolase. However, the Km (F1P) values for either enzymes are relatively similar.
   enzyme: fructose-1,6-biphosphate aldolase [Pisum sativum], gene not recorded. Note: Fructose-1,6-biphosphate aldolase isolated from Pisum sativum is a homotetrameric class I aldolase (activity independent upon divalent cations) which was shown to catalyze the reversible cleavage of fructose-1,6-biphosphate into glyceraldehyde-3-phosphate and dihydroxyacetone. Like many other aldolases this enzyme could convert both fructose-1,6-biphosphate and fructose-1-phosphate.
   enzyme: fructose-1,6-bisphosphate aldolase [Pisum sativum], gene not recorded (protein chloroplastic fructose-bisphosphate aldolase); evidence: PMID 16664617. Note: A chloroplastic enzyme with fructose-1,6-bisphosphate aldolase activity was isolated from the shoots of well developed pea (Pisum sativum) plants. This enzyme was separated from its cytosolic homolog isolated simultaneously (see cytosolic fructose-bisphosphate aldolase). In addition to β-D-fructofuranose 1,6-bisphosphate, the enzyme was shown to catalyze the aldol cleavage of β-D-fructofuranose 1-phosphate. The chrloroplastic enzyme represented 91% of the total leaf aldolase activity. Additionally, this chloroplast aldolase was shown to have a Km (F1,6P) value 5 times higher than that of the cytosol aldolase. However, the Km (F1P) values for either enzymes are relatively similar.
   enzyme: fructose-1,6-bisphosphate aldolase [Vigna radiata], gene not recorded; inhibited by ATP, D-ribose 5-phosphate (competitive), ADP (competitive), AMP (competitive); evidence: PMID 15896364. Note: A cytosolic class I (non-metal requiring) fructose-1,6-bisphosphate aldolase was isolated from 30 h-germinated Mung beans (Vigna radiata). The enzyme was purified 1078-fold to a final specific activity of 15.1 U.mg-1. The native enzyme appears to be a homotetramer of 160 kDa (assessed by gel filtration). In addition to β-D-fructofuranose 1,6-bisphosphate, it was shown that the enzyme could also catalyze the aldol cleavage of D-sedoheptulose 1,7-bisphosphate. The enzyme was, however, unable to catalyze the conversion of β-D-fructofuranose 1-phosphate and β-D-fructofuranose 6-phosphate.
   enzyme: fructose-1,6-bisphosphate aldolase [Spinacia oleracea], gene not recorded (protein cytosolic fructose-bisphosphate aldolase); evidence: PMID 16664617. Note: A cytosolic enzyme with fructose-1,6-bisphosphate aldolase activity was isolated from the leaves of well developed spinach (Spinacia oleracea L. Monopa) plants. This enzyme was separated from its plastidic homolog isolated simultaneously (see chloroplastic fructose-bisphosphate aldolase). In addition to β-D-fructofuranose 1,6-bisphosphate, the enzyme was shown to catalyze the aldol cleavage of β-D-fructofuranose 1-phosphate. The cytosolic enzyme represented 8% of the total leaf aldolase activity. Additionally, this cytosol aldolase was shown to have a Km (F1,6P) value 5 times smaller than that of the chloroplast aldolase. However, the Km (F1P) values for either enzymes are relatively similar.
   enzyme: fructose-1,6-bisphosphate aldolase [Spinacia oleracea], gene not recorded (protein chloroplastic fructose-bisphosphate aldolase); evidence: PMID 16664617. Note: A chloroplastic enzyme with fructose-1,6-bisphosphate aldolase activity was isolated from the leaves of well developed spinach (Spinacia oleracea L. Monopa) plants. This enzyme was separated from its cytosolic homolog isolated simultaneously (see cytosolic fructose-bisphosphate aldolase). In addition to β-D-fructofuranose 1,6-bisphosphate, the enzyme was shown to catalyze the aldol cleavage of β-D-fructofuranose 1-phosphate. The chrloroplastic enzyme represented 92% of the total leaf aldolase activity. Additionally, this chloroplast aldolase was shown to have a Km (F1,6P) value 5 times higher than that of the cytosol aldolase. However, the Km (F1P) values for either enzymes are relatively similar.
   enzyme: fructose-1,6-biphosphate aldolase [Ricinus communis], gene not recorded; activated by D-ribose 5-phosphate; inhibited by D-gluconate 6-phosphate, dehydroascorbate, phosphoenolpyruvate; evidence: PMID 9675026. Note: Fructose-1,6-biphosphate aldolase isolated from the endosperm of Ricinus communis seeds is a homotetrameric class I aldolase (activity independent upon divalent cations) which was shown to catalyze the reversible cleavage of fructose-1,6-biphosphate into glyceraldehyde-3-phosphate and dihydroxyacetone. The purified protein was shown to be relatively heat stable losing 0 and 22% of its original activity when incubated for 5 min at 50 and 60?C, respectively.
   enzyme: fructose-1,6-bisphosphate aldolase [Triticum aestivum], gene not recorded (protein chloroplastic fructose-bisphosphate aldolase); evidence: PMID 16664617. Note: A chloroplastic enzyme with fructose-1,6-bisphosphate aldolase activity was isolated from the leaves of well developed wheat (Triticum aestivum L. Kolibri) plants. This enzyme was separated from its cytosolic homolog isolated simultaneously (see cytosolic fructose-bisphosphate aldolase). In addition to β-D-fructofuranose 1,6-bisphosphate, the enzyme was shown to catalyze the aldol cleavage of β-D-fructofuranose 1-phosphate. The chrloroplastic enzyme represented 86% of the total leaf aldolase activity. Additionally, this chloroplast aldolase was shown to have a Km (F1,6P) value 5 times higher than that of the cytosol aldolase. However, the Km (F1P) values for either enzymes are relatively similar.
   enzyme: fructose-1,6-phosphate aldolase [Zea mays], gene not recorded; evidence: PMID 2751305. Note: Fructose-1,6-biphosphate aldolase isolated from Zea mays subjected to anaerobiosis is a homotetrameric class I aldolase (activity independent upon divalent cations) which was shown to catalyze the reversible cleavage of fructose-1,6-biphosphate into glyceraldehyde-3-phosphate and dihydroxyacetone. Interestingly, this aldolase shows a high activity towards fructose-1,6-biphosphate and fructose-1-phosphate, suggesting that, at least under anaerobic conditions, fructose-1-phosphate may play an important role in glycolysis in C4 plants.
   enzyme: fructose-1,6-bisphosphate aldolase [Zea mays], gene not recorded (protein cytosolic fructose-bisphosphate aldolase); evidence: PMID 16664617. Note: A cytosolic enzyme with fructose-1,6-bisphosphate aldolase activity was isolated from the leaves of well developed corn (Zea mays L. Inrafrueh) plants. This enzyme was separated from its plastidic homolog isolated simultaneously (see chloroplastic fructose-bisphosphate aldolase). In addition to fructose-1,6-bisphosphate, the enzyme was shown to catalyze the aldol cleavage of fructose-1-phosphate. The cytosolic enzyme represented 4.5% of the total leaf aldolase activity. Additionally, this cytosol aldolase was shown to have a Km (F1,6P) value 5 times smaller than that of the chloroplast aldolase. However, the Km (F1P) values for either enzymes are relatively similar.
   enzyme: fructose-1,6-bisphosphate aldolase [Triticum aestivum], gene not recorded (protein cytosolic fructose-bisphosphate aldolase); evidence: PMID 16664617. Note: A cytosolic enzyme with fructose-1,6-bisphosphate aldolase activity was isolated from the leaves of well developed wheat (Triticum aestivum L. Kolibri) plants. This enzyme was separated from its plastidic homolog isolated simultaneously (see chloroplastic fructose-bisphosphate aldolase). In addition to β-D-fructofuranose 1,6-bisphosphate, the enzyme was shown to catalyze the aldol cleavage of β-D-fructofuranose 1-phosphate. The cytosolic enzyme represented 14% of the total leaf aldolase activity. Additionally, this cytosol aldolase was shown to have a Km (F1,6P) value 5 times smaller than that of the chloroplast aldolase. However, the Km (F1P) values for either enzymes are relatively similar.
   follows step 1
4. glycerone phosphate <=> D-glyceraldehyde 3-phosphate (EC 5.3.1.1; TRIOSEPISOMERIZATION-RXN)
   enzyme: triose-phosphate isomerase [Arabidopsis thaliana], encoded by AT3G55440; evidence: PMID 12881492. Note: A triose-phosphate isomerase (TGI)-encoding gene of Arabidopsis thaliana was cloned through PCR amplification and expressed in E. coli from which recombinant enzymes were extracted. The enzyme proved to be very labile in the absence of bovine serum albumine (BSA) which, being rich in cysteine residues, serves as an antioxidant stabilizing agent. Under these conditions, the enzyme was shown to have triose-phosphate isomerase activity. The activity of the enzyme is reduced to less than 20% in the presence of 2.5 mM glutathione disulfide. This inactivation is reversible by addition of glutathione. In the absence of BSA or L-dithiothreitol, the recombinant enzyme was rapidly and irreversibly inactivated, suggesting that it is subject to spontaneous oxidation. This phenomenon is promoted by the addition of glutathione.
   enzyme: triosephosphate isomerase [Secale cereale], gene not recorded; inhibited by p-hydroxymercuribenzoate, copper sulfate, 2-phospho-D-glycerate (competitive), arsenate (competitive), iodoacetate. Note: A chloroplastic triose-phosphate isomerase (cpTGI) was isolated from the green leaves of six-day-old winter rye (Secale cereale L. cv.Petkus) plants. The protein was purified 256-fold to homogeneity and its kinetic properties assessed.
   enzyme: triosephosphate isomerase [Secale cereale], gene not recorded; inhibited by 2-phosphoglycolate (competitive), copper sulfate, p-hydroxymercuribenzoate, iodoacetate, arsenate (competitive). Note: A cytosolic triose-phosphate isomerase (cTGI) was isolated from the leaves of winter rye (Secale cereale L. cv.Petkus) plants. The protein was purified 369-fold to homogeneity and its kinetic properties assessed.
   enzyme: triose phosphate isomerase [Pisum sativum], gene not recorded; inhibited by ATP, succinate, β-D-fructofuranose 6-phosphate, β-D-fructofuranose 1,6-bisphosphate, 2-phosphoglycolate, β-D-glucose 6-phosphate, chloroacetol-phosphate (irreversible), α-D-glucopyranose 1-phosphate, 2-phospho-D-glycerate (competitive), citrate, 2,3-diphospho-D-glycerate (competitive), phosphoenolpyruvate (competitive), 3-phospho-D-glycerate (competitive). Note: Triose phosphate isomerases catalyze the reversible isomerization of D-glyceraldehyde-3-phosphate and dihydroxyacetone-phosphate. The isozyme isolated from Pisum sativum seeds shows a broad pH optimum from 6.8 to 8.8. The enzyme has been shown to have many inhibitors of which phosphoenolpyruvate (PEP), 2-P-glycerate, 3-P-glycerate and 2-P-glycolate were the strongest, with respective Ki values of 0.1 μM, 6 μM, 50 μM, and 0.6 μM. PEP and 2-P-glycolate were shown to protect the enzyme from inactivation by either heat or chloroacetol-P.
   enzyme: triose-phosphate isomerase [Arabidopsis thaliana], encoded by AT2G21170; located in chloroplast; evidence: PMID 20097871. Note: This enzyme appears to be important for allowing seedlings to make use of seed energy stores before they can become autotrophic. pdTPI had an activity of 32.2 nmol min^-1 mg^-1 when assayed in vitro. A ptPDI mutant with reduced transcript levels (SALK_152526) is severely stunted in growth. The seeds germinate at a rate comparable to wild type seeds but they begin to show aberrant phenotypes 3 to 4 days post-germination. Their cotyledons are paler and their primary roots are shorter than in wild type seedlings. The mutants have fewer chloroplasts per cell and the chloroplast differentiation seems to be delayed. They have fewer starch granules in their stroma. These mutants grow like wild type seedlings under dark-grown conditions. Light-grown pdtpi mutant tissue has roughly 40% less triose phosphate isomerase activity than comparable wild-type tissue. pdtpi seedlings also have elevated levels of glycerol, glycerol-3-phosphate, and dihydroxyacetone phosphate (DHAP) and reduced levels of glyceraldehyde-3-phosphate. The level of methylglyoxal (MG) is doubled in mutant seedlings. Total lipid content is slightly reduced, but there are notable differences between various lipid components (e.g. MGDG vs. DGDG). Overall the changes in composition indicate an enhancement of the eukaryotic galactolipid biosynthesis pathway and a decrease in the prokaryotic pathway variant. DHAP and MG accumulation in the mutant may be responsible for many of the aberrant phenotypes.
5. D-glyceraldehyde 3-phosphate + phosphate + NAD+ <=> H+ + 3-phospho-D-glyceroyl phosphate + NADH (EC 1.2.1.12; GAPOXNPHOSPHN-RXN)
   enzyme: NAD-dependent glyceraldehyde-3-phosphate dehydrogenase [Glycine max], gene not recorded; inhibited by NADH (competitive), 2,3-diphospho-D-glycerate (competitive); evidence: PMID 8031116. Note: Glyceraldehyde-3-phosphate dehydrogenase (GAPDH), isolated from the cytosolic fraction of Glycine max root nodules catalyzes the conversion of glyceraldehyde-3-phosphate to 1,3-diphosphate-glycerate. Like other cytosolic GAPDH it is NAD-dependent (plastidic GAPDH are NADP-dependent). GAPDH is very labile at 25°C with the half-life of activity of less than 1 min at pH 8.5 and approximately 20 min at pH 7.4. The half-life of the enzyme was substantially increased at both pH in the presence of NAD+ and Pi. The Km at the optimum pH of 8.8 was assessed at 240 μM; at physiological pH of 7.4 the Km was 74 μM.
   enzyme: glyceraldehyde-3-phosphate dehydrogenase [Arabidopsis thaliana], encoded by GapCp-1 (AT1G79530), GapCp-2 (AT1G16300); located in plastid; evidence: PMID 19675149. Note: Glycolytic glyceraldehyde-3-phosphate dehydrogenase (GAPDH) catalyzes the conversion of glyceraldehyde-3-phosphate to 1,3-bisphosphoglycerate with concomitant reduction of NAD+ to NADH. Among the seven GAPDH genes in the Arabidopsis genome, two are plastidic, GAPCp1 (At1g79530) and GAPCp2 (At1g16300). In GAPCp1 and GAPCp2 double mutants, the NAD+-dependent GAPDH activity was reduced for about 25% in plastid-enriched fractions, when compared to controls. The double mutant plants had arrested root development, a phenotype could be reversed by serine supplementation in the growth medium. It suggests that the in vivo function of the plastidic GAPDH genes is to supply the 3-phosphoglycerate substrate to the phosphorylated pathway of serine biosynthesis in the plastid.
   enzyme: NAD-dependent glyceraldehyde-3-phosphate dehydrogenase [Pinus sylvestris], encoded by GapCp1; evidence: PMID 7811973. Note: Recombinant glyceraldehyde-3-phosphate dehydrogenase (GAPDH), encoded by the Pinus sylvestris GapCp gene, catalyzes the conversion of glyceraldehyde-3-phosphate (GA3P) to 1,3-diphosphate-glycerate when expressed in E. coli. Unlike most plastidic GAPDHs it is NAD-dependent (plastidic GAPDH are usually thought to be NADP-dependent). No activity was detected in the presence of either NADP+ or NADPH.
   enzyme: glyceraldehyde-3-phosphate dehydrogenase [Arabidopsis thaliana], encoded by AT3G26650; located in chloroplast; evidence: PMID 16258009. Note: The Arabidopsis thaliana gene GalA-1 encoding a glyceraldehyde 3-phosphate dehydrogenase (GAPDH) GapA was expressed in E. coli, purified as monomers. In vitro reconstitution on the GAPDH complex showed that GalA forms a tetramer of apparent mass of 120 kDa in the presence of NAD or NADP. However, activity is higher in the presence of NADP. The protein is redoc insensitive when treated with thioredoxins but was found to be inactivated by oxidized dithiothreitol and other oxidants, including hydrogen peroxide. This inactivation could not be reverted with reductants and depends on the irreversible oxidation of Cys-149. To date it is not known whether GapA-1 and GapA-2 form homo- or hetero-tetramers in vivo.
   enzyme: glyceraldehyde 3-phosphate dehydrogenase [Solanum tuberosum], encoded by GAPC; evidence: PMID 16798850. Note: Transgenic potato plants (Solanum tuberosum cv. Solara) expressing an antisense of the GAPDH-encoding gene GAPC were shown to have a strong reduction in phosphorylating glyceraldehyde 3-phosphate dehydrogenase activity with little impact on leaf and tuber metabolism with the exception of metabolites intimately associated with the reaction..
   follows step 3

Identifier: PWY-5464
Pathway class: Generation of Precursor Metabolites and Energy
Sub-pathways: TCA cycle II (plants and fungi); glycolysis IV; pyruvate decarboxylation to acetyl CoA I
Linked pathways: β-D-fructofuranose 6-phosphate -> sucrose degradation III (sucrose invertase)
Expected taxonomic range: Viridiplantae
References: PMID 2751305, 8093040

Summary:
The glycolysis pathway represented here is also known as the 'Embden-Meyerhof-Parnas pathway'. First identified in yeast cells and mammalian tissue, it is now also seen as the 'central' metabolic pathway in plants, and can be found, if at least in part, in all organisms. Glycolysis has evolved as a catabolic anaerobic pathway that fulfills two essential functions: i) it oxidizes hexoses to generate ATP, reductants and pyruvate, and ii) it is an amphibolic pathway (pathway that involves both catabolism and anabolism) because it can reversibly produce hexoses from various low-molecular weight molecules. The ultimate purpose of the pathway is to convert carbon in its reduced form in storage carbohydrates (e.g. glycogen, starch and simpler carbohydrates such as sucrose, D-glucose and D-galactose). In plants, glycolysis is the predominant pathway fueling respiration (see TCA cycle) because, unlike animal mitochondria, plant mitochondria rarely respire fatty acids. In plants, this pathway occurs in two different subcellular locations: the cytosol and plastids, which are the sites of sucrose degradation III and starch degradation II, respectively. Whereas the plastidic glycolysis pathway (see glycolysis I) is identical to the conventional microbial glycolysis, the cytosolic pathway (i.e. this pathway) is slightly modified. These pathways can interact with one another though the action of highly selective transporters present in the inner plastid envelope. In chloroplasts in the dark, as well as in plastids of non-photosynthetic tissues, the primary function of glycolysis I is the degradation of starch to generate carbon skeletons, reductants and ATP for anabolic pathways such as that of fatty acid biosynthesis initiation I via acetyl-CoA biosynthesis (from pyruvate). In the cytosol, the same products are generated from the degradation of sucrose. The pathway starts with β-D-glucose-6-phosphate, which is made available from a variety of sources (in the plant plastids, it results from starch degradation II). The first committed step of glycolysis is the reversible conversion of β-D-glucose-6-phosphate into D-fructose-6-phosphate by an hexose phosphate isomerase, which changes the pyranose configuration of glucose into the furanose configuration of fructose. The second step is catalyzed by a phosphofructokinase in the presence of ATP; this step is irreversible (in the cytosol of plants, see sucrose degradation III, an alternative enzyme uses diphosphate instead of ATP). The third step is catalyzed by an aldolase which cleaves fructose-1,6-bisphosphate into interconvertable (they are keto-enol tautomers) two three-carbon fragments: D-glyceraldehyde-3-phosphate and dihydroxyacetone phosphate. The interconversion of these tautomers is facilitated by a triose phosphate isomerase. The following reaction, which adds one phosphate residue to D-glyceraldehyde-3-phosphate to form 1,3-bisphospho-D-glycerate, is freely reversible and requires NAD+ and phosphate. The next step releases one molecule of ATP during the conversion of 1,3-bisphospho-D-glycerate into 3-phospho-D-glycerate by a Mg2+-dependent glyceraldehyde-3-phosphate kinase. The next step requires little energy change and leads to the reversible transfer of a phosphate group from the 3- to the 2-hydroxyl group of glycerate, leading to the formation of 2-phospho-D-glycerate. The removal of a molecule of water by an enolase in the presence of Mg2+ converts 2-phospho-D-glycerate into phosphoenolpyruvate. The final step of glycolysis involves the ketolization of phosphoenolpyruvate to pyruvate by a pyruvate kinase, leading to the release of a molecule of ATP. In the cytosol, there are two alternative reactions to the plastidic pathway: EC 2.7.1.90 and EC 1.2.1.9. The former represents an alternative to EC 2.7.1.11; this reaction utilizes diphosphate rather than ATP to convert D-fructose-6-phosphate to fructose-1,6-bisphosphate. The plant cytosol lacks soluble inorganic alkaline pyrophosphatases (PPiases) and, consequently, contains higher concentrations of diphosphate (up to 0.3 mM ). It has been proposed that the utilization of pyrophosphate rather than that of ATP in glycolysis is favored under nutritional Pi deprivation or oxygen deficiency [PMID 15012287]. The latter reaction, EC 1.2.1.9, provides a bypass between D-glyceraldehyde-3-phosphate and 3-phospho-D-glycerate, which allows for their conversion without phosphorylation by a non-phosphorylating glyceraldehyde 3-P dehydrogenase [PMID 15012287, 16927206]. This reaction produces NADPH but not ATP. The overall process, which requires the initial investment of one molecule of ATP to produce fructose-1,6-bisphosphate, yields four molecules of ATP and two molecules of NADH for every molecule of hexose fed to the system. The fate of the final product of glycolysis, pyruvate, depends on the state of the oxygen supply and can be consumed, for example, by the TCA cycle via the formation acetyl-CoA in aerobic conditions, or degraded to ethanol or lactate under anaerobic conditions (see sucrose degradation to ethanol and lactate (anaerobic)).
